spon1b (ZFIN:ZDB-GENE-000427-10)
Organism: Danio rerio
Type: Gene Ontology causal activity model

Other statements:
- spon1b (located in extracellular region) [direct assay: PMID 9441663]